Enzyme class EC 1.14.15.-: Oxidoreductases > Acting on paired donors, with incorporation or reduction of molecular oxygen. The oxygen incorporated need not be derived from O2 > With reduced iron-sulfur protein as one donor, and incorporation of one atom of oxygen

Members:

- EC 1.14.15.1: camphor 5-monooxygenase. 2 reduced [2Fe-2S]-[putidaredoxin] + (1R,4R)-camphor + O2 + 2 H(+) = (1R,4R,5R)-5-hydroxycamphor + 2 oxidized [2Fe-2S]-[putidaredoxin] + H2O
- EC 1.14.15.2: Transferred entry: 1.14.14.108 (2,5-diketocamphane 1,2-monooxygenase)
- EC 1.14.15.3: alkane 1-monooxygenase. octane + 2 reduced [rubredoxin] + O2 + 2 H(+) = 2 oxidized [rubredoxin] + octan-1-ol + H2O
- EC 1.14.15.4: steroid 11beta-monooxygenase. a steroid + 2 reduced [adrenodoxin] + O2 + 2 H(+) = an 11beta-hydroxysteroid + 2 oxidized [adrenodoxin] + H2O
- EC 1.14.15.5: corticosterone 18-monooxygenase. corticosterone + 2 reduced [adrenodoxin] + O2 + 2 H(+) = 18-hydroxycorticosterone + 2 oxidized [adrenodoxin] + H2O
- EC 1.14.15.6: cholesterol monooxygenase (side-chain-cleaving). 6 reduced [adrenodoxin] + cholesterol + 3 O2 + 6 H(+) = 4-methylpentanal + pregnenolone + 6 oxidized [adrenodoxin] + 4 H2O
- EC 1.14.15.7: choline monooxygenase. choline + 2 reduced [2Fe-2S]-[ferredoxin] + O2 + 2 H(+) = betaine aldehyde hydrate + 2 oxidized [2Fe-2S]-[ferredoxin] + H2O
- EC 1.14.15.8: steroid 15beta-monooxygenase. reduced 2[4Fe-4S]-[ferredoxin] + progesterone + O2 + 2 H(+) = 15beta-hydroxyprogesterone + oxidized 2[4Fe-4S]-[ferredoxin] + H2O
- EC 1.14.15.9: spheroidene monooxygenase. (1) spheroidene + 4 reduced [2Fe-2S]-[ferredoxin] + 2 O2 + 4 H(+) = spheroiden-2-one + 4 oxidized [2Fe-2S]-[ferredoxin] + 3 H2O. (2) spirilloxanthin + 4 reduced [2Fe-2S]-[ferredoxin] + 2 O2 + 4 H(+) = 2-oxospirilloxanthin + 4 oxidized [2Fe-2S]-[ferredoxin] + 3 H2O. (3) 2-oxospirilloxanthin + 4 reduced [2Fe-2S]-[ferredoxin] + 2 O2 + 4 H(+) = 2,2'-dioxospirilloxanthin + 4 oxidized [2Fe-2S]-[ferredoxin] + 3 H2O
- EC 1.14.15.10: (+)-camphor 6-endo-hydroxylase. 2 reduced [2Fe-2S]-[putidaredoxin] + (1R,4R)-camphor + O2 + 2 H(+) = (+)-6-endo-hydroxycamphor + 2 oxidized [2Fe-2S]-[putidaredoxin] + H2O
- EC 1.14.15.11: pentalenic acid synthase. 1-deoxypentalenate + reduced 2[4Fe-4S]-[ferredoxin] + O2 + 2 H(+) = pentalenate + oxidized 2[4Fe-4S]-[ferredoxin] + H2O
- EC 1.14.15.12: Transferred entry: 1.14.14.46 (pimeloyl-[acyl-carrier protein] synthase)
- EC 1.14.15.13: pulcherriminic acid synthase. cyclo(L-leucyl-L-leucyl) + 6 reduced [2Fe-2S]-[ferredoxin] + 3 O2 + 4 H(+) = pulcherriminic acid + 6 oxidized [2Fe-2S]-[ferredoxin] + 4 H2O
- EC 1.14.15.14: methyl-branched lipid omega-hydroxylase. a methyl-branched lipid + O2 + 2 reduced ferredoxin [iron-sulfur] cluster + 2 H(+) = an omega-hydroxy-methyl-branched lipid + H2O + 2 oxidized ferredoxin [iron-sulfur] cluster
- EC 1.14.15.15: cholestanetriol 26-monooxygenase. 5beta-cholestane-3alpha,7alpha,12alpha-triol + 6 reduced [adrenodoxin] + 3 O2 + 5 H(+) = (25R)-3alpha,7alpha,12alpha-trihydroxy-5beta-cholestan-26-oate + 6 oxidized [adrenodoxin] + 4 H2O
- EC 1.14.15.16: vitamin D3 24-hydroxylase. (1) calcitriol + 2 reduced [adrenodoxin] + O2 + 2 H(+) = calcitetrol + 2 oxidized [adrenodoxin] + H2O. (2) calcidiol + 2 reduced [adrenodoxin] + O2 + 2 H(+) = secalciferol + 2 oxidized [adrenodoxin] + H2O
- EC 1.14.15.17: pheophorbide a oxygenase. pheophorbide a + 2 reduced [2Fe-2S]-[ferredoxin] + O2 + 2 H(+) = red chlorophyll catabolite + 2 oxidized [2Fe-2S]-[ferredoxin]
- EC 1.14.15.18: calcidiol 1-monooxygenase. (1) calcidiol + 2 reduced [adrenodoxin] + O2 + 2 H(+) = calcitriol + 2 oxidized [adrenodoxin] + H2O. (2) secalciferol + 2 reduced [adrenodoxin] + O2 + 2 H(+) = calcitetrol + 2 oxidized [adrenodoxin] + H2O
- EC 1.14.15.19: C-19 steroid 1alpha-hydroxylase. testosterone + 2 reduced [2Fe-2S]-[ferredoxin] + O2 + 2 H(+) = 1alpha-hydroxytestosterone + 2 oxidized [2Fe-2S]-[ferredoxin] + H2O
- EC 1.14.15.20: heme oxygenase (biliverdin-producing, ferredoxin). heme b + 6 reduced [2Fe-2S]-[ferredoxin] + 3 O2 + 8 H(+) = biliverdin IXalpha + CO + Fe(2+) + 6 oxidized [2Fe-2S]-[ferredoxin] + 3 H2O
- EC 1.14.15.21: zeaxanthin epoxidase. all-trans-zeaxanthin + 4 reduced [2Fe-2S]-[ferredoxin] + 2 O2 + 4 H(+) = all-trans-violaxanthin + 4 oxidized [2Fe-2S]-[ferredoxin] + 2 H2O
- EC 1.14.15.22: vitamin D 1,25-hydroxylase. (1) calciol + 2 reduced [2Fe-2S]-[ferredoxin] + O2 + 2 H(+) = calcidiol + 2 oxidized [2Fe-2S]-[ferredoxin] + H2O. (2) calcidiol + 2 reduced [2Fe-2S]-[ferredoxin] + O2 + 2 H(+) = calcitriol + 2 oxidized [2Fe-2S]-[ferredoxin] + H2O
- EC 1.14.15.23: chloroacetanilide N-alkylformylase. butachlor + 2 reduced [2Fe-2S]-[ferredoxin] + O2 + 2 H(+) = butyl formate + N-(2,6-diethylphenyl)-2-chloroacetamide + 2 oxidized [2Fe-2S]-[ferredoxin] + H2O
- EC 1.14.15.24: beta-carotene 3-hydroxylase. all-trans-beta-carotene + 4 reduced [2Fe-2S]-[ferredoxin] + 2 O2 + 4 H(+) = all-trans-zeaxanthin + 4 oxidized [2Fe-2S]-[ferredoxin] + 2 H2O
- EC 1.14.15.25: p-cymene methyl-monooxygenase. p-cymene + 2 reduced [2Fe-2S]-[ferredoxin] + O2 + 2 H(+) = 4-isopropylbenzyl alcohol + 2 oxidized [2Fe-2S]-[ferredoxin] + H2O
- EC 1.14.15.26: toluene methyl-monooxygenase. (1) toluene + 2 reduced [2Fe-2S]-[ferredoxin] + O2 + 2 H(+) = benzyl alcohol + 2 oxidized [2Fe-2S]-[ferredoxin] + H2O. (2) p-xylene + 2 reduced [2Fe-2S]-[ferredoxin] + O2 + 2 H(+) = 4-methylbenzyl alcohol + 2 oxidized [2Fe-2S]-[ferredoxin] + H2O. (3) m-xylene + 2 reduced [2Fe-2S]-[ferredoxin] + O2 + 2 H(+) = 3-methylbenzyl alcohol + 2 oxidized [2Fe-2S]-[ferredoxin] + H2O
- EC 1.14.15.27: beta-dihydromenaquinone-9 omega-hydroxylase. beta-dihydromenaquinone-9 + 2 reduced [2Fe-2S]-[ferredoxin] + O2 + 2 H(+) = omega-hydroxy-beta-dihydromenaquinone-9 + 2 oxidized [2Fe-2S]-[ferredoxin] + H2O
- EC 1.14.15.28: cholest-4-en-3-one 26-monooxygenase [(25R)-3-oxocholest-4-en-26-oate forming]. cholest-4-en-3-one + 6 reduced [2Fe-2S]-[ferredoxin] + 3 O2 + 5 H(+) = (25R)-3-oxocholest-4-en-26-oate + 6 oxidized [2Fe-2S]-[ferredoxin] + 4 H2O
- EC 1.14.15.29: cholest-4-en-3-one 26-monooxygenase [(25S)-3-oxocholest-4-en-26-oate forming]. cholest-4-en-3-one + 6 reduced [2Fe-2S]-[ferredoxin] + 3 O2 + 5 H(+) = (25S)-3-oxocholest-4-en-26-oate + 6 oxidized [2Fe-2S]-[ferredoxin] + 4 H2O
- EC 1.14.15.30: 3-ketosteroid 9alpha-monooxygenase. androsta-1,4-diene-3,17-dione + 2 reduced [2Fe-2S]-[ferredoxin] + O2 + 2 H(+) = 9alpha-hydroxyandrosta-1,4-diene-3,17-dione + 2 oxidized [2Fe-2S]-[ferredoxin] + H2O
- EC 1.14.15.31: 2-hydroxy-5-methyl-1-naphthoate 7-hydroxylase. 2-hydroxy-5-methyl-1-naphthoate + 2 reduced [2Fe-2S]-[ferredoxin] + O2 + 2 H(+) = 2,7-dihydroxy-5-methyl-1-naphthoate + 2 oxidized [2Fe-2S]-[ferredoxin] + H2O
- EC 1.14.15.32: pentalenene oxygenase. pentalenene + 4 reduced [2Fe-2S]-[ferredoxin] + 2 O2 + 4 H(+) = pentalen-13-al + 4 oxidized [2Fe-2S]-[ferredoxin] + 3 H2O
- EC 1.14.15.33: pikromycin synthase. (1) narbomycin + 2 reduced [2Fe-2S]-[ferredoxin] + O2 + 2 H(+) = pikromycin + 2 oxidized [2Fe-2S]-[ferredoxin] + H2O. (2) narbomycin + 2 reduced [2Fe-2S]-[ferredoxin] + O2 + 2 H(+) = neopikromycin + 2 oxidized [2Fe-2S]-[ferredoxin] + H2O. (3) narbomycin + 4 reduced [2Fe-2S]-[ferredoxin] + 2 O2 + 4 H(+) = novapikromycin + 4 oxidized [2Fe-2S]-[ferredoxin] + 2 H2O. (4) 10-deoxymethymycin + 2 reduced [2Fe-2S]-[ferredoxin] + O2 + 2 H(+) = methymycin + 2 oxidized [2Fe-2S]-[ferredoxin] + H2O. (5) 10-deoxymethymycin + 2 reduced [2Fe-2S]-[ferredoxin] + O2 + 2 H(+) = neomethymycin + 2 oxidized [2Fe-2S]-[ferredoxin] + H2O. (6) 10-deoxymethymycin + 4 reduced [2Fe-2S]-[ferredoxin] + 2 O2 + 4 H(+) = novamethymycin + 4 oxidized [2Fe-2S]-[ferredoxin] + 2 H2O
- EC 1.14.15.34: 20-oxo-5-O-mycaminosyltylactone 23-monooxygenase. 20-oxo-5-O-beta-D-mycaminosyltylonolide + 2 reduced [2Fe-2S]-[ferredoxin] + O2 + 2 H(+) = 5-O-beta-D-mycaminosyltylonolide + 2 oxidized [2Fe-2S]-[ferredoxin] + H2O
- EC 1.14.15.35: 6-deoxyerythronolide B hydroxylase. 6-deoxyerythronolide B + 2 reduced [2Fe-2S]-[ferredoxin] + O2 + 2 H(+) = erythronolide B + 2 oxidized [2Fe-2S]-[ferredoxin] + H2O
- EC 1.14.15.36: sterol 14alpha-demethylase (ferredoxin). a 14alpha-methyl steroid + 6 reduced [2Fe-2S]-[ferredoxin] + 3 O2 + 5 H(+) = a Delta(14) steroid + formate + 6 oxidized [2Fe-2S]-[ferredoxin] + 4 H2O
- EC 1.14.15.37: luteothin monooxygenase. luteothin + 4 reduced [2Fe-2S]-[ferredoxin] + 2 O2 + 4 H(+) = aureothin + 4 oxidized [2Fe-2S]-[ferredoxin] + 3 H2O
- EC 1.14.15.38: N,N-dimethyl phenylurea N-demethylase. a 1,1-dimethyl-3-phenylurea + 2 reduced [2Fe-2S]-[ferredoxin] + O2 + 2 H(+) = a 1-methyl-3-phenylurea + formaldehyde + 2 oxidized [2Fe-2S]-[ferredoxin] + H2O
- EC 1.14.15.39: epi-isozizaene 5-monooxygenase. (+)-epi-isozizaene + 4 reduced [2Fe-2S]-[ferredoxin] + 2 O2 + 4 H(+) = albaflavenone + 4 oxidized [2Fe-2S]-[ferredoxin] + 3 H2O
- EC 1.14.15.40: cyclohexane-1-carboxylate 4-trans-hydroxylase. cyclohexane-1-carboxylate + 2 reduced [2Fe-2S]-[ferredoxin] + O2 + 2 H(+) = trans-4-hydroxycyclohexane-1-carboxylate + 2 oxidized [2Fe-2S]-[ferredoxin] + H2O
- EC 1.14.15.41: L-tryptophan 4-nitrase. nitric oxide + L-tryptophan + reduced [2Fe-2S]-[ferredoxin] + O2 + H(+) = 4-nitro-L-tryptophan zwitterion + oxidized [2Fe-2S]-[ferredoxin] + H2O
- EC 1.14.15.42: L-tyrosine 3-nitrase. L-Met-L-Arg-L-Tyr-L-Leu-L-His + nitric oxide + reduced [2Fe-2S]-[ferredoxin] + O2 = L-Met-L-Arg-(3-NO2)-L-Tyr-L-Leu-L-His + oxidized [2Fe-2S]-[ferredoxin] + H2O
- EC 1.14.15.43: nocardicin C N-oxygenase. nocardicin C + 4 reduced [2Fe-2S]-[ferredoxin] + 2 O2 + 2 H(+) = nocardicin A + 4 oxidized [2Fe-2S]-[ferredoxin] + 3 H2O
- EC 1.14.15.44: 3-dehydro-2,22-dideoxyecdysone 22-hydroxylase. 3-dehydro-2,22-dideoxyecdysone + 2 reduced [adrenodoxin] + O2 + 2 H(+) = 3-dehydro-2-deoxyecdysone + 2 oxidized [adrenodoxin] + H2O
- EC 1.14.15.45: 4-hydroxy-3-polyprenylbenzoate 5-hydroxylase. a 4-hydroxy-3-(all-trans-polyprenyl)benzoate + 2 reduced [2Fe-2S]-[ferredoxin] + O2 + 2 H(+) = a 3,4-dihydroxy-5-(all-trans-polyprenyl)benzoate + 2 oxidized [2Fe-2S]-[ferredoxin] + H2O
- EC 1.14.15.46: 2-methoxy-6-polyprenylphenol 4-hydroxylase. a 2-methoxy-6-(all-trans-polyprenyl)phenol + 2 reduced [2Fe-2S]-[ferredoxin] + O2 + 2 H(+) = a 2-methoxy-6-(all-trans-polyprenyl)benzene-1,4-diol + 2 oxidized [2Fe-2S]-[ferredoxin] + H2O
